Medicinal Chemistry Strategies in Targeting TGFBR1 Kinase Domain: Unveiling Insights into Inhibitor Structure–Activity Relationship (SAR)
Medicinal Chemistry Strategies in Targeting TGF-βR1 Kinase Domain: Unveiling Insights into Inhibitor Structure–Activity Relationship (SAR). Nusaiba A. Babiker, et al. Pharmaceuticals (Basel). 2025 May;18(5). PMC12114876, F1

TGF-β signaling pathway
